Relations of Homo sapiens CASP12 in Comparative Toxicogenomics Database, through Pathway Commons
Gene-to-gene relations here were derived automatically, often by joining two papers through a shared chemical. They need not mean that one gene acts on the other.

CASP12 changes the state of PARP1 [PMID 24264887].
CASP12 has its expression controlled by CDK5 [PMID 29705343]; MT2A [PMID 23664956]; TXN [PMID 32203791].
CASP12 has its state changed by ABCC1 [PMID 12018890, 19695276, 21145380, 23052202, 26110921, 27461142]; ABCG2 [PMID 19442655, 37300854, 37660740]; AQP9 [PMID 15336539, 16968895, 19100828, 19695276, 21145380, 23563754 and 3 more]; CSF3 [PMID 19695276, 21145380, 22940758, 26110921, 27461142]; ESR1 [PMID 19442655, 31689473, 37300854]; GCLC [PMID 19442655, 37300854]; HSPA5 [PMID 16204082, 33241020]; MT1A [PMID 19442655, 22995156, 37300854]; MT2A [PMID 19442655, 20303360, 21328412, 37300854]; SLC11A2 [PMID 12388109, 19442655, 22562489, 28904291, 37300854]; SLC19A3 [PMID 26528626]; SLC22A1 [PMID 9260930, 11388889, 12110607, 16141367, 16142924, 19239227 and 5 more]; SLC22A2 [PMID 9260930, 12110607, 16141367, 17220237, 19740083, 20924140 and 2 more]; SLC22A23 [PMID 28597291]; SLC22A3 [PMID 9830022, 10966924, 12110607, 12411423, 16141367, 20562519 and 3 more]; SLC29A4 [PMID 20858707]; SLC2A1 [PMID 17064664, 19695276, 21145380, 26110921, 27461142]; SLC39A14 [PMID 19442655, 28904291, 37300854]; SLC39A8 [PMID 19442655, 22345571, 26102734, 34822840, 37300854]; SLC47A1 [PMID 19442655, 22419765, 27871888, 37300854]; SLC47A2 [PMID 19442655, 22419765, 27871888, 37300854]; SLC6A2 [PMID 24841869, 29908239]; SLC6A3 [PMID 17250655, 24841869, 29908239]; SNCA [PMID 19032594]; TNF [PMID 19442655, 22345571, 37300854].
CASP12 has its state changed by TRPM7 [PMID 19442655, 32080757, 37300854]; TRPV5 [PMID 19442655, 23968883, 37300854]; TRPV6 [PMID 19442655, 21146870, 23968883, 37300854]; TXN [PMID 24140863].
CASP12 is affected by (+)-Tetrandrine [PMID 26822499]; 1-methyl-4-phenyl-1,2,3,6-tetrahydropyridine; 2,2',4,4',5,5'-hexachlorobiphenyl [PMID 19022289, 19576244]; 2,2',4,4'-Tetrabromodiphenyl ether [PMID 19022289, 19576244]; 3-chloropropane-1,2-diol [PMID 33651226]; 4-phenylbutyric acid [PMID 28245985, 33651226, 36646296]; Arsenic Trioxide [PMID 19695276, 19730151, 21145380, 22959511, 26110921, 27461142 and 1 more]; BAPTA [PMID 28181380]; CH-223191 [PMID 36646296]; N-acetyl-L-cysteine [PMID 37300854]; N-methyl-4-phenylpyridinium [PMID 25073091, 28801915]; Resveratrol [PMID 24224909, 24264887]; T-2 toxin [PMID 34637808, 34673134]; Verapamil [PMID 19631781]; acrylonitrile [PMID 33132245]; aflatoxin B1 [PMID 27153756]; all-trans-retinoic acid [PMID 17701358]; arsenite(3-) [PMID 26677073]; benzo[a]pyrene [PMID 27901495]; benzo[e]pyrene [PMID 18586875, 19899995]; cadmium atom [PMID 19442655, 37300854]; cisplatin [PMID 19280190]; citric acid [PMID 16624386]; demethoxycurcumin [PMID 26264395]; desferrioxamine B [PMID 23764342].
CASP12 is affected by disodium selenite [PMID 34520753]; ethanol [PMID 24224909]; fisetin [PMID 28181380]; geneticin [PMID 15241557]; hydroquinone; lipopolysaccharide [PMID 28245985]; manganese(II) chloride [PMID 23764342]; methamphetamine [PMID 29705343]; paclitaxel [PMID 17701358, 18098270]; phorbol 13-acetate 12-myristate [PMID 19631781]; quartz [PMID 29729927]; quercetin [PMID 24126416]; rubimaillin [PMID 19716835]; ruthenium red [PMID 19631781]; salubrinal [PMID 34673134]; silver molecular entity [PMID 29306025]; simvastatin [PMID 19253821]; sodium arsenite [PMID 33241020]; temozolomide [PMID 24126416]; thapsigargin [PMID 12198651, 12609713, 18477628, 20493918, 24224909, 26264395 and 1 more]; thymoquinone [PMID 29981725]; trichlorfon [PMID 19631781]; tunicamycin [PMID 18477628, 24224909]; vorinostat [PMID 19280190]; zinc dichloride [PMID 16624386].